A drug

Properties
Formula: C9H14N4O3
Exact mass: 226.1066
Mol weight: 226.23

Efficacy
Antiprotozoal, DNA synthesis inhibitor

Class
Antiparasitic
DG01884  Imidazole antiprotozoal

The drug described above: Nimorazole (INN)
KEGG drug D07352
Also called: Naxogin (TN)

Classification
Anatomical Therapeutic Chemical (ATC) classification > P ANTIPARASITIC PRODUCTS, INSECTICIDES AND REPELLENTS > P01 ANTIPROTOZOALS > P01A AGENTS AGAINST AMOEBIASIS AND OTHER PROTOZOAL DISEASES > P01AB Nitroimidazole derivatives > P01AB06 Nimorazole
Drug groups > Antiparasitic > DG01884  Imidazole antiprotozoal
Antimicrobials > Antiparasitics > Agents against Amebiasis and other antiprotozoals > Nitroimidazole derivatives

Comment
Nitroimidazole derivative
ATC code: P01AB06

Cross-references
CAS: 6506-37-2
PubChem: 51091689
LigandBox: D07352
J-GLOBAL: J8.420D
